aromatic aldoxime N-monooxygenase
Rhea reaction RHEA:52180

Enzyme classification: EC 1.14.14.45, aromatic aldoxime N-monooxygenase
Equation: (E)-(indol-3-yl)acetaldehyde oxime + glutathione + reduced [NADPH--hemoprotein reductase] + O2 = (E)-1-(glutathione-S-yl)-2-(1H-indol-3-yl)acetohydroximate + oxidized [NADPH--hemoprotein reductase] + 2 H2O + H(+)
Left side:
- (E)-(indol-3-yl)acetaldehyde oxime [(E)-indol-3-ylacetaldehyde oxime]: CHEBI:17545; formula C10H10N2O, charge 0; SMILES O/N=C/Cc1c[nH]c2ccccc12
- glutathione [glutathionate(1−)]: CHEBI:57925; formula C10H16N3O6S, charge -1; SMILES [NH3+][C@@H](CCC(=O)N[C@@H](CS)C(=O)NCC(=O)[O-])C(=O)[O-]
- reduced [NADPH--hemoprotein reductase]: GENERIC:11964; reactive part FMNH2 (CHEBI:57618)
- O2 [dioxygen]: CHEBI:15379; formula O2, charge 0; SMILES O=O
Right side:
- (E)-1-(glutathione-S-yl)-2-(1H-indol-3-yl)acetohydroximate [(E)-1-(glutathion-S-yl)-2-(indol-3-yl)acetohydroximate(1−)]: CHEBI:136444; formula C20H24N5O7S, charge -1; SMILES [NH3+][C@@H](CCC(=O)N[C@@H](CS/C(Cc1c[nH]c2ccccc12)=N/O)C(=O)NCC(=O)[O-])C(=O)[O-]
- oxidized [NADPH--hemoprotein reductase]: GENERIC:11965; reactive part FMN (CHEBI:58210)
- H(+) [hydron]: CHEBI:15378; formula H, charge 1; SMILES [H+]
- 2 x H2O [water]: CHEBI:15377; formula H2O, charge 0; SMILES O
Reaction SMILES (left to right): O/N=C/CC1=CNC2=C1/C=C\C=C/2.[NH3+][C@@H](CCC(=O)N[C@@H](CS)C(=O)NCC(=O)[O-])C(=O)[O-].CC1=C(C)C=C2C(=C1)NC1=C(NC(=O)NC1=O)N2C[C@H](O)[C@H](O)[C@H](O)COP(=O)([O-])[O-].O=O>>[NH3+][C@@H](CCC(=O)N[C@@H](CS/C(CC1=CNC2=C1C=CC=C2)=N/O)C(=O)NCC(=O)[O-])C(=O)[O-].CC1=C(C)C=C2C(=C1)/N=C1/C(=O)[N-]C(=O)N=C1N2C[C@H](O)[C@H](O)[C@H](O)COP(=O)([O-])[O-].[H]O[H].[H]O[H].[H+]
Status: approved, chemically balanced.
Cross-references: MetaCyc RXN-18158; KEGG R11734
Comment: Multi-step reaction: RHEA:52184 and RHEA:52188

Enzymes curated in Swiss-Prot (1 proteins, 1 organisms):
- Arabidopsis thaliana (Mouse-ear cress): CYP83B1, Cytochrome P450 83B1 (O65782; experimental; PMID:12970475)

Literature: PMID:12970475, PMID:11158532, PMID:21712415
